Reaction: (2E,6E)-farnesyl-diphosphate:protoheme IX farnesyltranstransferase
KEGG reaction R07411

Equation
Heme + H2O + trans,trans-Farnesyl diphosphate <=> Heme O + Diphosphate

Compounds
  H2O (C00001, H2O)
  Diphosphate (C00013, H4P2O7)
  Heme (C00032, C34H32FeN4O4)
  trans,trans-Farnesyl diphosphate (C00448, C15H28O7P2)
  Heme O (C15672, C49H58FeN4O5)

Substrate-product pairs
  Heme / Heme O (RC01786)

Pathways
  Porphyrin metabolism (map00860)
  Metabolic pathways (map01100)
  Biosynthesis of secondary metabolites (map01110)
  Biosynthesis of cofactors (map01240)

Enzymes
  heme o synthase (EC 2.5.1.141)

Orthologs
  heme o synthase (COX10, ctaB, K02257): human COX10; budding yeast COX10; Arabidopsis COX10; E. coli cyoE

Cross-references
  RHEA: 28073
